MAGEA3 (melanoma antigen family A, 3)
Signalling relations curated in SPIKE. Organism: Homo sapiens.

- Interacts with: HTT (IP) [PMID 16713569]